Text mining of the figure suggests these Homo sapiens genes: TLR4, S100A9, MYD88, NLRP3, RHO, RAC1, RAC2, PPARA

Caption: S100A9 binds to Toll‐like receptor 4 (TLR4) to activate downstream pathways for biological effects. S100A9 binds to TLR4, activating the MAPK pathway and subsequently NF‐κB, resulting in pro‐inflammatory cytokines release and pro‐inflammatory effects. S100A9 induces NLRP3 inflammasome activation via TLR4‐Myd88 and releases IL‐1β, leading to an exacerbation of inflammation. MAPK activation disrupts endothelial barrier function by breakdown F‐actin, ZO‐1, and occludin. Simultaneously, NF‐κB activation induces cytokine secretion and inhibits apoptosis through caspase 9/3 downregulation. S100A9‐TLR4 promotes apoptosis and autophagy through Rac1/2 activation of MAPK and PI3K‐AKT pathways. Additionally, their interaction normalizes ketogenesis by activating mTORC1 and inhibiting PPARα. p38, p38 mitogen‐activated protein kinase; ERK1/2, extracellular regulated protein kinases1/2; JNK, jun N‐terminal kinase; NF‐κB, nuclear factor‐κB; NLRP3, Nod‐like‐receptor family pyrin domain‐containing 3; Myd88, Myeloid differentiation factor 88; IL‐1β, interleukin‐1β; IL‐6, interleukin‐6; TNF‐α, tumour necrosis factor α; IL‐8, interleukin‐8; MAPK, mitogen‐activated protein kinases; MCP‐1, monocyte chemotactic protein‐1; GEFs, GMP exchange factors; PI3K, phosphoinositide 3‐Kinase; mTROC1, mammalian target of rapamycin C1; PPARα, peroxisome proliferator‐activated receptor‐alpha; ZO‐1, zonula occludens protein 1
Paper: Advances in the study of S100A9 in cardiovascular diseases. Fengling Chen, et al. Cell Prolif. 2024 Aug;57(8). PMC11294427, F2
Pathway figure: S100A9 binds to Toll‐like receptor 4 (TLR4) to activate downstream pathways for biological effects
